Piperamide maleate (USAN)
KEGG drug D05485

[Properties]
  Formula: C17H28N4O. (C4H4O4)2
  Exact mass: 536.2482
  Mol weight: 536.57

[Efficacy]
  Anthelmintic

[Cross-references]
  CAS: 1252-69-3
  PubChem: 47207154
  LigandBox: D05485
